AIM9 (SGD:S000000882)
Organism: Saccharomyces cerevisiae S288C
Type: Gene Ontology causal activity model

Annotated activities:
- AIM9 has no recorded biological process [no data found: GO_REF:0000015]
- AIM9 has no recorded molecular function [no data found: GO_REF:0000015]
Other statements:
- AIM9 (located in mitochondrion) [high throughput direct assay: PMID 16823961]